Pathway figure: Simplified diagram of the MAPK pathway
Paper: Current Research on the Control Mechanisms of Cell Survival and Proliferation as Potential Interaction Sites with Pentacyclic Triterpenoids in Ovarian Cancer. Arkadiusz Orchel, et al. Int J Mol Sci. 2025 Dec;26(23). PMC12691802, F7

Caption: Simplified diagram of the MAPK pathway. Ligand binding RTKs (1) induces dimerization and autophosphorylation, recruiting adaptor proteins such as Grb2 and SOS to activate Ras (2). Active Ras triggers the Raf–MEK–ERK cascade (3), culminating in ERK activation and nuclear translocation, where ERK regulates transcription factors to drive gene expression for proliferation, differentiation, and metabolism (4). The arrow indicates a stimulating effect. The line ending with perpendicular bar indicates an inhibition
